A KEGG ortholog group

## Reactions catalysed
  4-Hydroxy-3-methoxy-benzaldehyde + NAD+ + H2O <=> Vanillate + NADH + H+ (R05699)

## Pathways
  Aminobenzoate degradation (map00627)
  Metabolic pathways (map01100)
  Microbial metabolism in diverse environments (map01120)

## Functional classification
  Enzymes > 1. Oxidoreductases > 1.2  Acting on the aldehyde or oxo group of donors > 1.2.1  With NAD+ or NADP+ as acceptor > 1.2.1.67  this ortholog

Name of this ortholog: vanillin dehydrogenase
KEGG ortholog K21802
Symbol: vdh
EC: 1.2.1.67

## Genes in model organisms
  Bacillus subtilis subsp. subtilis 168: yfmT

## Cross-references
  COG: COG1012
  GO: 0050608

## References
  Plaggenborg R et al. Functional analyses of genes involved in the metabolism of ferulic acid in Pseudomonas putida KT2440. Appl Microbiol Biotechnol 61:528-35 (2003) doi:10.1007/s00253-003-1260-4
  Gasson MJ et al. Metabolism of ferulic acid to vanillin. A bacterial gene of the enoyl-SCoA hydratase/isomerase superfamily encodes an enzyme for the hydration and cleavage of a hydroxycinnamic acid SCoA thioester. J Biol Chem 273:4163-70 (1998) PMID:9461612
  Graf N et al. Identification and characterization of the vanillin dehydrogenase YfmT in Bacillus subtilis 3NA. Appl Microbiol Biotechnol 100:3511-21 (2016) doi:10.1007/s00253-015-7197-6
